RNF187 (ring finger protein 187)
Homo sapiens, CollecTRI2

Regulator class: candidate transcription cofactor
Content: signed links from curated resources and from text mining of abstracts (ExTRI2); counts in brackets are statements of an increase or a decrease

Activated targets (4):
- BCL2 (BCL2 apoptosis regulator): ExTRI2; PMID 32047542
- CCND1 (cyclin D1): ExTRI2; PMID 20852630
- CDK1 (cyclin dependent kinase 1): ExTRI2; PMID 20852630
- EGF (epidermal growth factor): ExTRI2; PMID 20852630

Repressed targets (5):
- CCN2 (cellular communication network factor 2): ExTRI2; PMID 32198343
- FAS (Fas cell surface death receptor): ExTRI2; PMID 35165289
- IGFBP3 (insulin like growth factor binding protein 3): ExTRI2; PMID 35165289
- PPP3CA (protein phosphatase 3 catalytic subunit alpha): ExTRI2; PMID 32198343
- YAP1 (Yes1 associated transcriptional regulator): ExTRI2; PMID 32896069
